Gene set: BABU_PPV-INFECTED_DN_RNA-VIRUSE_UP
Species: Arabidopsis thaliana
Database: PlantGSEA
Description: Repressed during PPV infection but induced by infections of other positive sense RNA viruses (Table S8 PubmedID:18613973)
Collection: Literature

Genes (116):
- AGP10 (arabinogalactan protein 10)
- AIG2 (AIG2-like (avirulence induced gene) family protein)
- ARCK1 (Protein kinase superfamily protein)
- ARR7 (response regulator 7)
- AT1G10640 (Pectin lyase-like superfamily protein)
- AT1G21550 (Calcium-binding EF-hand family protein)
- AT1G23440 (Peptidase C15, pyroglutamyl peptidase I-like protein)
- AT1G33850 (Ribosomal protein S19 family protein)
- AT1G57660 (Translation protein SH3-like family protein)
- AT1G59860 (HSP20-like chaperones superfamily protein)
- AT1G61990 (Mitochondrial transcription termination factor family protein)
- AT1G64380 (Integrase-type DNA-binding superfamily protein)
- AT1G65820 (microsomal glutathione s-transferase)
- AT1G67910 (uncharacterized protein)
- AT1G67920 (uncharacterized protein)
- AT1G69610 (zinc finger FYVE domain protein, putative (DUF1666))
- AT1G72900 (Toll-Interleukin-Resistance (TIR) domain-containing protein)
- AT1G77810 (Galactosyltransferase family protein)
- AT1G78410 (VQ motif-containing protein)
- AT2G04690 (Pyridoxamine 5'-phosphate oxidase family protein)
- AT2G23120 (Late embryogenesis abundant protein, group 6)
- AT2G24550 (major centromere autoantigen B-like protein)
- AT2G26500 (cytochrome b6f complex subunit (petM))
- AT2G32190 (cysteine-rich/transmembrane domain A-like protein)
- AT2G36630 (Sulfite exporter TauE/SafE family protein)
- AT2G37130 (Peroxidase superfamily protein)
- AT2G42360 (RING/U-box superfamily protein)
- AT2G44090 (Ankyrin repeat family protein)
- AT3G04640 (glycine-rich protein)
- AT3G08610 (NADH dehydrogenase ubiquinone 1 alpha subcomplex subunit)
- AT3G10930 (uncharacterized protein)
- AT3G14200 (Chaperone DnaJ-domain superfamily protein)
- AT3G22240 (cysteine-rich/transmembrane domain PCC1-like protein)
- AT3G47650 (DnaJ/Hsp40 cysteine-rich domain superfamily protein)
- AT3G60910 (S-adenosyl-L-methionine-dependent methyltransferases superfamily protein)
- AT4G01700 (Chitinase family protein)
- AT4G03450 (Ankyrin repeat family protein)
- AT4G07390 (Mannose-P-dolichol utilization defect 1 protein)
- AT4G12790 (P-loop containing nucleoside triphosphate hydrolases superfamily protein)
- AT4G16500 (Cystatin/monellin superfamily protein)
- AT4G19880 (Glutathione S-transferase family protein)
- AT4G21870 (HSP20-like chaperones superfamily protein)
- AT4G22720 (Actin-like ATPase superfamily protein)
- AT4G28400 (Protein phosphatase 2C family protein)
- AT5G12010 (nuclease)
- AT5G22270 (uncharacterized protein)
- AT5G24210 (alpha/beta-Hydrolases superfamily protein)
- AT5G27850 (Ribosomal protein L18e/L15 superfamily protein)
- AT5G39670 (Calcium-binding EF-hand family protein)
- AT5G40670 (PQ-loop repeat family protein / transmembrane family protein)
- AT5G45950 (GDSL-like Lipase/Acylhydrolase superfamily protein)
- AT5G46295 (uncharacterized protein)
- AT5G49590 (uncharacterized protein)
- AT5G54720 (Ankyrin repeat family protein)
- AT5G59080 (uncharacterized protein)
- ATBFRUCT1 (Glycosyl hydrolases family 32 protein)
- B120 (S-locus lectin protein kinase family protein)
- bHLH104 (basic helix-loop-helix (bHLH) DNA-binding superfamily protein)
- BT2 (BTB and TAZ domain protein 2)
- CK1
- CML41 (calmodulin-like 41)
- CP1
- CRK7 (cysteine-rich RLK (RECEPTOR-like protein kinase) 7)
- DRT112 (Cupredoxin superfamily protein)
- EARLI1 (Bifunctional inhibitor/lipid-transfer protein/seed storage 2S albumin superfamily protein)
- ERD15 (dehydration-induced protein (ERD15))
- ERD2B (endoplasmic reticulum retention defective 2B)
- ERF5 (ethylene responsive element binding factor 5)
- ERF6 (ethylene responsive element binding factor 6)
- FAMT (farnesoic acid carboxyl-O-methyltransferase)
- FBW2 (F-BOX WITH WD-40 2)
- GPX2 (glutathione peroxidase 2)
- GR-RBP5 (glycine-rich RNA-binding protein 5)
- GRX480 (Thioredoxin superfamily protein)
- GSTF6 (glutathione S-transferase 6)
- HVA22C (HVA22 homologue C)
- JAZ7 (jasmonate-zim-domain protein 7)
- LEA14 (Late embryogenesis abundant protein)
- LGT8 (glucosyl transferase family 8)
- LHCB5 (light harvesting complex of photosystem II 5)
- LURP1 (LURP-one-like protein (DUF567))
- MDHAR (monodehydroascorbate reductase)
- MSRB5 (methionine sulfoxide reductase B5)
- MSRB7 (methionine sulfoxide reductase B7)
- MSRB9 (methionine sulfoxide reductase B9)
- MSS3 (Calcium-binding EF-hand family protein)
- PDX1.2 (pyridoxine biosynthesis 1.2)
- PEX3-1 (peroxin 3-1)
- PLC4 (phosphatidylinositol-speciwc phospholipase C4)
- PR4 (pathogenesis-related 4)
- PSAE-2 (photosystem I subunit E-2)
- PSAH2 (photosystem I subunit H2)
- PSAK (photosystem I subunit K)
- PSBW (photosystem II reaction center W)
- PSK5 (phytosulfokine 5 precursor)
- PUP18 (purine permease 18)
- RAV2 (uncharacterized protein)
- RCAR3 (regulatory components of ABA receptor 3)
- RMA2 (RING membrane-anchor 2)
- ROPGEF11 (rop guanine nucleotide exchange factor-like protein)
- SAG12 (senescence-associated gene 12)
- SAG21 (senescence-associated gene 21)
- SAG24 (senescence associated gene 24)
- SDH2-1 (succinate dehydrogenase 2-1)
- SEP1 (K-box region and MADS-box transcription factor family protein)
- SIP4 (SOS3-interacting protein 4)
- SK7 (SKP1-like 7)
- SRO5 (uncharacterized protein)
- SVB (plant/protein (Protein of unknown function, DUF538))
- SYP122 (syntaxin of plants 122)
- TCH3 (Calcium-binding EF hand family protein)
- UCP5 (uncoupling protein 5)
- UGT85A1 (UDP-Glycosyltransferase superfamily protein)
- VAMP711 (vesicle-associated membrane protein 711)
- XTH12 (xyloglucan endotransglucosylase/hydrolase 12)
- ZKT (protein containing PDZ domain, a K-box domain, and a TPR region)
